MNXR170165: reaction in the MetaNetX namespace

Reaction: N(6)-butanoyl-L-lysyl-[protein] + CoA = L-lysyl-[protein] + butanoyl-CoA
Not balanced or not checked.
Compounds:
- N(6)-butanoyl-L-lysyl-[protein] (MNXM1090706; rheaG:13708)
- CoA (MNXM727276; chebi:57287), C21H32N7O16P3S, charge -4, SMILES CC(C)(COP(=O)([O-])OP(=O)([O-])OC[C@H]1O[C@@H](N2C=NC3=C2N=CN=C3N)[C@H](O)[C@@H]1OP(=O)([O-])[O-])[C@@H](O)C(=O)NCCC(=O)NCCS
- L-lysyl-[protein] (MNXM1091310; rheaG:9752)
- butanoyl-CoA (MNXM1104300; chebi:57371), C25H38N7O17P3S, charge -4, SMILES CCCC(=O)SCCNC(=O)CCNC(=O)[C@H](O)C(C)(C)COP(=O)([O-])OP(=O)([O-])OC[C@H]1O[C@@H](N2C=NC3=C2N=CN=C3N)[C@H](O)[C@@H]1OP(=O)([O-])[O-]

The same reaction in each source database:
- Rhea 53912: butanoyl-CoA + L-lysyl-[protein] = N(6)-butanoyl-L-lysyl-[protein] + CoA + H(+)
